# Juvenile hormone III
KEGG compound C09694

## Properties
Formula: C16H26O3
Exact mass: 266.1882
Mol weight: 266.38

## Reactions
Methyl farnesoate + [Reduced NADPH---hemoprotein reductase] + Oxygen <=> Juvenile hormone III + [Oxidized NADPH---hemoprotein reductase] + H2O (R08148, EC 1.14.14.127)
Juvenile hormone III + H2O <=> Juvenile hormone III acid + Methanol (R08149, EC 3.1.1.59)
Juvenile hormone III acid + S-Adenosyl-L-methionine <=> Juvenile hormone III + S-Adenosyl-L-homocysteine (R08151, EC 2.1.1.325)
Juvenile hormone III + H2O <=> (10S)-Juvenile hormone III diol (R08153)
Juvenile hormone III <=> 12-trans-Hydroxy juvenile hormone III (R08155)

## Pathways
Insect hormone biosynthesis (map00981)
Metabolic pathways (map01100)

## Modules
Juvenile hormone biosynthesis, insects, farnesyl-PP => juvenile hormone III (M01047)

## Classification
Lipids > PR  Prenol lipids > PR01 Isoprenoids > PR0103 C15 isoprenoids (sesquiterpenes) > PR010301 Acyclic farnesane sesquiterpenoids
Phytochemical compounds > Terpenoids > Sesquiterpenoids (C15) > Farnesenes
Secondary metabolites in pathway maps [br08011.html] > Biosynthetic pathways and modules of secondary metabolites

## Cross-references
CAS: 22963-93-5
PubChem: 11884
ChEBI: 27493
LIPIDMAPS: LMPR0103010004
KNApSAcK: C00003157
PDB-CCD: JH3[PDBj]
J-GLOBAL: J37.976J
